# mmu-miR-466n-3p

Organism: Mus musculus
Source: miRTarBase
Content: experimentally tested microRNA to target interactions; genes are those of the organism named

Weak evidence from HITS-CLIP, PMID 19536157 (5):
Adgra1 Slc39a14 St8sia1 Tas1r3 Tnrc6b

Weak evidence from HITS-CLIP, PMID 21258322 (13):
- Dph6 (diphthamine biosynthesis 6)
- Fbxl14 (F-box and leucine-rich repeat protein 14)
- Magee1 (MAGE family member E1)
- Mkrn2os (makorin, ring finger protein 2, opposite strand)
- Padi2 (peptidyl arginine deiminase, type II)
- Paxbp1 (PAX3 and PAX7 binding protein 1)
- Rnasel (ribonuclease L (2', 5'-oligoisoadenylate synthetase-dependent))
- Sgms1 (sphingomyelin synthase 1)
- Sytl4 (synaptotagmin-like 4)
- Tacr2 (tachykinin receptor 2)
- Tnfsf10 (tumor necrosis factor (ligand) superfamily, member 10)
- Unc5c (unc-5 netrin receptor C)
- Zc3h12d (zinc finger CCCH type containing 12D)

Weak evidence from HITS-CLIP, PMID 23142080 (5):
- Evi2b (ecotropic viral integration site 2b)
- Myt1l (myelin transcription factor 1-like)
- Ehf (ets homologous factor)
- Arid2 (AT-rich interaction domain 2)
- Rbm47 (RNA binding motif protein 47)

Weak evidence from HITS-CLIP, PMID 23597149 (6):
Chek1, Lhfpl4, Ly96, Nacc2, Stxbp6, Tbc1d13

Weak evidence from HITS-CLIP, PMID 25083871 (111):
Ado, Slc8a1, Fhod1, Atf7, Stat1, Rsad1, AI429214, Ogdh, Ca5b, Srgap3, Cxcl5, Glra2, Rassf5, Gramd1c, Gprasp3, Gfod1, Nrf1, Pcsk5, Ccna2, Pofut1, Wbp4, Camsap2, Dennd4a, Scn2a, Rad51d,
Plag1, A130010J15Rik, Spry1, Serpinb10, A630001G21Rik, Fech, Zfp608, Cd28, Ice2, Loxl3, Mtf1, Alg6, Pira1, Arl8a, Pdxk, Mindy2, Atp8b1, Pias1, Rbm41, Wfdc12, Mapk1, Pcnx4, Iars2, Hecw1, Slc28a3,
Akap7, Ccdc169, Tmem236, Ccdc138, Arhgef33, Cysltr1, Sort1, Golt1a, Prl5a1, Ppm1k, Prkca, Rasal2, Rai1, Twist2, Stard8, Nfkbia, Adpgk, Neu4, Txlnb, Fzd3, Gabra2, Rbbp5, Slc7a11, Tigd5, Gstt3,
1110059G10Rik, Grik3, Synj2bp, Gtpbp2, Mbd4, Fbxl17, Tead3, Nxpe3, Ythdc2, Chic1, Tbc1d24, Trhr, Lrrc71, Tmem200a, Rasa2, Pira2, Nodal, Ccpg1, Ttc7, Tctn3, Dcdc2a, Slc22a15, Csrnp3, Nectin4, Arl15,
Zbtb39, Ybey, Zfp874b, Mfsd2b, Uty, Tsc22d3, Nceh1, Strbp, Ints12, Ptprr, Ddx6
